MNXR110670: zeaxanthin,NADH:oxygen oxidoreductase

Reaction: all-trans-zeaxanthin (MNXM1364630) + 2 a reduced ferredoxin [iron-sulfur] cluster (MNXM169) + 2 H(+) (MNXM1) + O2 (MNXM735438) = 2 an oxidized ferredoxin [iron-sulfur] cluster (MNXM178) + all-trans-antheraxanthin (MNXM586) + H2O (WATER)
Mass and charge balanced.
Compounds:
- all-trans-zeaxanthin (MNXM1364630; chebi:27547), C40H56O2, charge 0, SMILES CC1=C(/C=C/C(C)=C/C=C/C(C)=C/C=C/C=C(C)/C=C/C=C(C)/C=C/C2=C(C)C[C@@H](O)CC2(C)C)C(C)(C)C[C@H](O)C1
- a reduced ferredoxin [iron-sulfur] cluster (MNXM169; metacycM:Reduced-ferredoxins), Fe2S2*8, charge 1, SMILES [*][*][Fe+2]1([*][*])[S-2][Fe+3]([*][*])([*][*])[S-2]1
- H(+) (MNXM1; mnx:PROTON), H, charge 1, SMILES [H+]
- O2 (MNXM735438; chebi:15379), O2, charge 0, SMILES O=O
- an oxidized ferredoxin [iron-sulfur] cluster (MNXM178; metacycM:Oxidized-ferredoxins), Fe2S2*8, charge 2, SMILES [*][*][Fe+3]1([*][*])[S-2][Fe+3]([*][*])([*][*])[S-2]1
- all-trans-antheraxanthin (MNXM586; chebi:27867), C40H56O3, charge 0, SMILES CC1=C(/C=C/C(C)=C/C=C/C(C)=C/C=C/C=C(C)/C=C/C=C(C)/C=C/[C@@]23O[C@]2(C)C[C@@H](O)CC3(C)C)C(C)(C)C[C@H](O)C1
- H2O (WATER; mnx:WATER), H2O, charge 0, SMILES [H]O[H]
EC numbers: 1.14.15.21 (zeaxanthin epoxidase)

The same reaction in each source database:
- KEGG R06946 (zeaxanthin,NADH:oxygen oxidoreductase): Zeaxanthin + 2 Reduced ferredoxin + 2 H+ + Oxygen <=> Antheraxanthin + 2 Oxidized ferredoxin + H2O
- MetaCyc RXN-7978 (Zea-epoxidase; zeaxanthin,NAD(P)H:oxygen oxidoreductase): zeaxanthin + 2 a reduced ferredoxin [iron-sulfur] cluster + 2 H+ + dioxygen => antheraxanthin + 2 an oxidized ferredoxin [iron-sulfur] cluster + H2O
